Xanthine dehydrogenase inhibitor
KEGG drug group DG01503

Class
* Cardiovascular agent

Members
* Allopurinol
* D00224  Allopurinol (JP19/USP/INN)  <JP/US>
* D07564  Allopurinol sodium  <US>
* Febuxostat
* D01206  Febuxostat (JP19/USAN/INN)  <JP/US>
* D11081  Febuxostat hydrate (JAN)  <JP/US>
* D09786  Topiroxostat (JAN/INN)  <JP>
* D02365  Oxypurinol (USAN); Oxipurinol (INN)
